Gstm4 (MGI:MGI:95862)
Organism: Mus musculus
Type: Gene Ontology causal activity model

Annotated activities:
- Gstm4 has glutathione transferase activity [direct assay: PMID 12069689]
- Gstm4 acts causally upstream of or within nitrobenzene metabolic process [direct assay: PMID 12069689]
- Gstm4 acts causally upstream of or within xenobiotic catabolic process [direct assay: PMID 12069689]
Other statements:
- Gstm4 (located in cytosol) [author statement supported by traceable reference: PMID 12069689]